persulfated 3,6-(O-glucopyranosyl)xanthone
Homo sapiens, Comparative Toxicogenomics Database, MeSH C561590

Persulfated 3,6-(O-glucopyranosyl)xanthone results in decreased activity of protein:
- F10 (PMID 21732671)

Effects on cell and tissue processes:
- persulfated 3,6-(O-glucopyranosyl)xanthone inhibits the reaction [Adenosine Diphosphate results in increased platelet aggregation], in Blood Platelets (PMID 21732671)
- persulfated 3,6-(O-glucopyranosyl)xanthone inhibits the reaction [Arachidonic Acid results in increased platelet aggregation], in Blood Platelets (PMID 21732671)
